Bioenergetic and REDOX mechanism of levobupivacaine anti-cancer effect in prostate carcinoma (model)
Redox mechanism of levobupivacaine cytostatic effect on human prostate cancer cells. Caroline Jose, et al. Redox Biol. 2018 Sep;18:33-42. PMC6019688, F6

Bioenergetic and REDOX mechanism of levobupivacaine anti-cancer effect in prostate carcinoma (model). Levobupivacaine inhibits mitochondrial and glycolytic ATP level to specific extent, leading to a reduction of ATP level in the cell. Normal BHP cells respond by decreasing AKT survival pathway thereby triggering a moderate activation of apoptosis. Cancer cells with higher energy demand arrest proliferation and activate autophagy. Wortmannin blocks autophagy and potentializes levobupivacaine toxicity in cancer cells.
